Protein: piaA
Species: Dictyostelium discoideum
Database: Gene Ontology annotations (dictyBase)
Regulator gene: DDB_G0277399, cytosolic regulator of adenylate cyclase

Activated targets (1):
- acaA (Q03100), adenylate cyclase: target of adenylate cyclase activator activity, mutant phenotype, PMID 12413895
